Possible Homo sapiens genes, matched automatically to the figure's text: PTPRO, GRB2, PITPNC1, SPRY2, SPRY4, SRC, YWHAG, DUSP5, DUSP6, STAT3, JUNB, GADD45B, SOCS2, SOCS3, SOCS5
Possible Mus musculus genes, matched automatically to the figure's text: Ptpro, Grb2, ras, Pitpnc1, Spry2, Spry4, Src, Ywhag, Dusp5, Dusp6, Stat3, Myc, Junb, Gadd45b, Ets1, Pim1, Socs2, Socs3, Socs5

Caption: Signaling pathways activated by serum and GF treatments. Major components from three pathways, the PI3K pathway, the JAK/STAT pathway and the MAP kinase pathway are indicated. Class I genes with consistent expression profiles across all treatments in our experiments are indicated by red (up-regulated) or green (down-regulated) at their appropriate position in each of the pathways.
Paper: PI3K signaling and miRNA expression during the response of quiescent human fibroblasts to distinct proliferative stimuli. Jian Gu, et al. Genome Biol. 2006;7(5):R42-R42. PMC1779520, F3
Pathway figure: Signaling pathways activated by serum and GF treatments
